Tomm20 (MGI:MGI:1915202)
Organism: Mus musculus
Type: Gene Ontology causal activity model

Other statements:
- Tomm20 (located in migrasome) [direct assay: PMID 34048705]
- Tomm20 (located in mitochondria-associated endoplasmic reticulum membrane contact site) [sequence orthology: GO_REF:0000008]
- Tomm20 (located in mitochondrial envelope) [direct assay: PMID 12925707]
- Tomm20 (located in mitochondrion (part of T cell)) [direct assay: PMID 15136728]
- Tomm20 (located in mitochondrion (part of brain)) [high throughput direct assay: PMID 14651853]
- Tomm20 (located in mitochondrion (part of fibroblast)) [direct assay: PMID 24191052]
- Tomm20 (located in mitochondrion (part of hepatocyte)) [direct assay: PMID 12931191]
- Tomm20 (located in mitochondrion (part of liver)) [high throughput direct assay: PMID 14651853]
- Tomm20 (located in mitochondrion (part of metanephros)) [high throughput direct assay: PMID 14651853]
- Tomm20 (located in mitochondrion) [direct assay: PMID 20671748]
- Tomm20 (located in mitochondrion) [direct assay: PMID 34048705]